SDZ CPI 975
Rattus norvegicus, Comparative Toxicogenomics Database, MeSH C110822

SDZ CPI 975 results in increased expression of mRNA:
- Adh1c, Clu, Cox4i1, Kng2, Mt1a, Nme1, Rps9, Tat, Tp53, Uox (PMID 19234235)

SDZ CPI 975 results in decreased expression of mRNA:
- Esr1, Hpx, Il18, Ldlr, Prkcb, Slc10a1, Slc22a3 (PMID 19234235)
